Pathway figure: Overview of the extrinsic, intrinsic, and phagocytosis-induced apoptotic pathways
Paper: Regulation of Human Neutrophil Apoptosis and Lifespan in Health and Disease. Jenna M McCracken, et al. J Cell Death. 2014;7:15-23. PMC4167320, Figure 1
Candidate Homo sapiens genes, from OCR of the figure and alias matching: PCNA, CASP3, CASP9, BID, XIAP

Caption: Overview of the extrinsic, intrinsic, and phagocytosis-induced apoptotic pathways. The extrinsic pathway is initiated by ligation and clustering of plasma membrane death receptors leading to activation of caspase-8 and caspase-3. The intrinsic apoptotic pathway is initiated when the relative abundance of the proapoptotic Bcl-2 family members (Bax and Bak) exceeds that of their anti-apoptotic counterparts (Mcl-1 and A1), which allows Bax and Bak to oligomerize and form pores in the outer mitochondrial membrane. Release of cytochrome C into the cytosol is an essential signal for activation of caspase-9 upstream of caspase-3. The PICD pathway is driven by particle uptake and NADPH oxidase-derived ROS. Leakage of cathepsins from damaged azurophilic granules leads to death receptor-independent activation of caspase-8. In addition, cathepsin-driven activation of Bid and degradation of Mcl-1 favor mitochondrial disruption and intrinsic pathway activation. Additional details are provided in the text.
